N-acetylmuramate degradation in Escherichia coli O6:H1 (strain CFT073 / ATCC 700928 / UPEC)

Class: Amino-sugar metabolism

Member: N-acetylmuramic acid 6-phosphate etherase, gene murQ (c2961), UniProt Q8FFB0, EC 4.2.1.126
  N-acetyl-D-muramate 6-phosphate + H2O = N-acetyl-D-glucosamine 6-phosphate + (R)-lactate [RHEA:26410]
  Function: Specifically catalyzes the cleavage of the D-lactyl ether substituent of MurNAc 6-phosphate, producing GlcNAc 6-phosphate and D-lactate. Together with AnmK, is also required for the utilization of anhydro-N-acetylmuramic acid (anhMurNAc) either imported from the medium or derived from its own cell wall murein, and thus plays a role in cell wall recycling.
  Evidence for the pathway: by sequence model
